Caption: A hypothetical model for NAA-induced young fruit abscission in apple. NAA, like shading, imposes a stress signal on leaf, or globally on any other photosynthetically-active tissues within the tree, causing photosynthesis repression and associated nutrient stress. As the nutrient stress is perceived at the fruit level, its growth is inhibited by a sugar transport block, resulting in a lower sink strength of the fruitlet. Meanwhile, ethylene and/or ABA are produced in response to photosynthesis inhibition and through sugar signaling. The elevated ethylene level decreases auxin transport to the FAZ and increases its sensitivity to ethylene, causing the differentiation of the FAZ and the execution of fruit abscission.
Paper: Transcriptomics of shading-induced and NAA-induced abscission in apple (Malus domestica) reveals a shared pathway involving reduced photosynthesis, alterations in carbohydrate transport and signaling and hormone crosstalk. Hong Zhu, et al. BMC Plant Biol. 2011;11:138-138. PMC3217944, Figure 11
Pathway figure: A hypothetical model for NAA-induced young fruit abscission in apple
